Curated chemical-gene interactions, Comparative Toxicogenomics Database
Organism: Sus scrofa

The compound results in increased expression of mRNA:
- DEFB1, DEFB2, DEFB3, IFNB1, IL18, IL1B, IL6, MAPK8, RELA, TLR5, TNF (PMID 29421334)

The compound affects the expression of mRNA:
- CD14, CXCL8, DEFB4, MAPK14, MYD88, NFKB1, TLR4 (PMID 29421334)

The compound results in decreased expression of mRNA:
- SOCS1, STAT3 (PMID 29421334)

The compound affects the secretion of protein:
- CXCL8 (PMID 29421334)

Effects on cell and tissue processes:
- the compound results in increased negative regulation of cell population proliferation, in Jejunum, Epithelial Cells, Cell Line (PMID 29421334)
- the compound results in increased negative regulation of entry of bacterium into host cell, in Jejunum, Epithelial Cells, Cell Line (PMID 29421334)

Compound: cadmium nitrate (MeSH C035196)
